hsa-miR-4742-3p
Homo sapiens, miRTarBase

Content: experimentally tested microRNA to target interactions; genes are those of the organism named

Weak evidence from HITS-CLIP, PMID 19536157 (50):
A1CF, ABHD15, APOL6, BASP1, CALML4, CCDC39, CENPN, CERS4, CLDND1, COQ7, CRIPT, DCTN4, EPGN, FGD4, FSTL1, HLTF, HPGD, HRNR, HSBP1, IGF2R, INF2, KANSL1, KCNMB3, KHNYN, LRRC2,
MAP3K9, MEOX2, MSX2, MYCBP2, NEGR1, NGDN, NIPAL2, PLEKHG4B, RLN1, RNF222, SELE, SGIP1, SLC2A11, SMIM14, STRBP, TARDBP, TASOR, TENT5A, TLCD2, TLR4, TMEM78, TNPO1, UNC80, VKORC1L1, ZNF449

Weak evidence from HITS-CLIP, PMID 21572407 (1):
ZBTB7A

Weak evidence from HITS-CLIP, PMID 23313552 (3):
SMC2, LYRM7, SLC30A6

Weak evidence from HITS-CLIP, PMID 23824327 (18):
- ACSM2A (acyl-CoA synthetase medium chain family member 2A)
- CLN8 (CLN8 transmembrane ER and ERGIC protein)
- EIF2B2 (eukaryotic translation initiation factor 2B subunit beta)
- FSTL4 (follistatin like 4)
- HJV (hemojuvelin BMP co-receptor)
- KLHL3 (kelch like family member 3)
- LILRA2 (leukocyte immunoglobulin like receptor A2)
- LSAMP (limbic system associated membrane protein)
- MPV17L (MPV17 mitochondrial inner membrane protein like)
- MTO1 (mitochondrial tRNA translation optimization 1)
- PAFAH1B1 (platelet activating factor acetylhydrolase 1b regulatory subunit 1)
- PRR13 (proline rich 13)
- RAB3B (RAB3B, member RAS oncogene family)
- RNF11 (ring finger protein 11)
- SRRM4 (serine/arginine repetitive matrix 4)
- STAG1 (STAG1 cohesin complex component)
- TIPRL (TOR signaling pathway regulator)
- TMEM181 (transmembrane protein 181)

Weak evidence from HITS-CLIP, PMID 24906430 (1):
- PRKCB (protein kinase C beta)

Weak evidence from HITS-CLIP, PMID 27418678 (2):
LETM1, EPC1

Weak evidence from PAR-CLIP, PMID 20371350 (7):
RABGEF1, ZWINT, DEK, QSER1, LBR, ZNF35, SMAD5

Weak evidence from PAR-CLIP, PMID 21572407 (5):
- G3BP1 (G3BP stress granule assembly factor 1)
- GTF2B (general transcription factor IIB)
- RBBP7 (RB binding protein 7, chromatin remodeling factor)
- REL (REL proto-oncogene, NF-kB subunit)
- TTC8 (tetratricopeptide repeat domain 8)

Weak evidence from PAR-CLIP, PMID 22012620 (6):
PCNP, PRR11, RPL28, TBL1XR1, TMLHE, ZNF502

Weak evidence from PAR-CLIP, PMID 22100165 (9):
- MSH3 (mutS homolog 3)
- ALG14 (ALG14 UDP-N-acetylglucosaminyltransferase subunit)
- ZFAND5 (zinc finger AN1-type containing 5)
- AKT1 (AKT serine/threonine kinase 1)
- FXYD2 (FXYD domain containing ion transport regulator 2)
- CITED2 (Cbp/p300 interacting transactivator with ED-rich tail 2)
- TMEM158 (transmembrane protein 158)
- SPTY2D1 (SPT2 chromatin protein domain containing 1)
- SLC60A2 (solute carrier family 60 member 2)

Weak evidence from PAR-CLIP, PMID 22291592 (1):
- SLC7A5P2 (solute carrier family 7 member 5 pseudogene 2)

Weak evidence from PAR-CLIP, PMID 23446348 (9):
- AKAP11 (A-kinase anchoring protein 11)
- C11orf58 (chromosome 11 open reading frame 58)
- GRAMD1B (GRAM domain containing 1B)
- HSPA13 (heat shock protein family A (Hsp70) member 13)
- KLHL15 (kelch like family member 15)
- MRGBP (MRG domain binding protein)
- SLC1A5 (solute carrier family 1 member 5)
- TSPAN2 (tetraspanin 2)
- WDR82P1 (WD repeat domain 82 pseudogene 1)

Weak evidence from PAR-CLIP, PMID 23592263 (9):
- MKNK2 (MAPK interacting serine/threonine kinase 2)
- CALM3 (calmodulin 3)
- ARPP19 (cAMP regulated phosphoprotein 19)
- UHMK1 (U2AF homology motif kinase 1)
- NCK2 (NCK adaptor protein 2)
- CTPS2 (CTP synthase 2)
- ETV3 (ETS variant transcription factor 3)
- DUSP2 (dual specificity phosphatase 2)
- TECPR2 (tectonin beta-propeller repeat containing 2)

Weak evidence from PAR-CLIP, PMID 27292025 (1):
SNAPC1
